Pathway: peptidoglycan biosynthesis
Organism: Shigella boydii serotype 18 (strain CDC 3083-94 / BS512)

Class: Cell wall biogenesis

Member: Phospho-N-acetylmuramoyl-pentapeptide-transferase, gene mraY (SbBS512_E0080), UniProt B2U292, EC 2.7.8.13
  UDP-N-acetyl-alpha-D-muramoyl-L-alanyl-gamma-D-glutamyl-meso-2,6-diaminopimeloyl-D-alanyl-D-alanine + di-trans,octa-cis-undecaprenyl phosphate = di-trans,octa-cis-undecaprenyl diphospho-N-acetyl-alpha-D-muramoyl-L-alanyl-D-glutamyl-meso-2,6-diaminopimeloyl-D-alanyl-D-alanine + UMP [RHEA:28386]
  Cofactors: Mg(2+)
  Location: Cell inner membrane; Multi-pass membrane protein
  Evidence for the pathway: by sequence model
Member: UDP-N-acetylglucosamine 1-carboxyvinyltransferase, gene murA (SbBS512_E3581), UniProt B2U1Y8, EC 2.5.1.7
  phosphoenolpyruvate + UDP-N-acetyl-alpha-D-glucosamine = UDP-N-acetyl-3-O-(1-carboxyvinyl)-alpha-D-glucosamine + phosphate [RHEA:18681]
  Location: Cytoplasm
  Function: Cell wall formation. Adds enolpyruvyl to UDP-N-acetylglucosamine.
  Evidence for the pathway: by sequence model
Member: UDP-N-acetylmuramate--L-alanine ligase, gene murC (SbBS512_E0084), UniProt B2U296, EC 6.3.2.8
  UDP-N-acetyl-alpha-D-muramate + L-alanine + ATP = UDP-N-acetyl-alpha-D-muramoyl-L-alanine + ADP + phosphate + H(+) [RHEA:23372]
  Location: Cytoplasm
  Evidence for the pathway: by sequence model
Member: UDP-N-acetylglucosamine--N-acetylmuramyl-(pentapeptide) pyrophosphoryl-undecaprenol N-acetylglucosamine transferase, gene murG (SbBS512_E0083), UniProt B2U295, EC 2.4.1.227
  di-trans,octa-cis-undecaprenyl diphospho-N-acetyl-alpha-D-muramoyl-L-alanyl-D-glutamyl-meso-2,6-diaminopimeloyl-D-alanyl-D-alanine + UDP-N-acetyl-alpha-D-glucosamine = di-trans,octa-cis-undecaprenyl diphospho-[N-acetyl-alpha-D-glucosaminyl-(1->4)]-N-acetyl-alpha-D-muramoyl-L-alanyl-D-glutamyl-meso-2,6-diaminopimeloyl-D-alanyl-D-alanine + UDP + H(+) [RHEA:31227]
  Location: Cell inner membrane; Peripheral membrane protein; Cytoplasmic side
  Evidence for the pathway: by sequence model
